Ortholog: mitogen-activated protein kinase kinase kinase 17/18
KEGG ortholog K20716
Symbol: MAPKKK17_18

Pathways
* MAPK signaling pathway - plant (map04016)

Functional classification
* KEGG Orthology (KO) > Brite Hierarchies > Protein families: metabolism > Protein kinases
* Protein kinases > Serine/threonine kinases: STE group > STE11 family

Genes in model organisms
* Arabidopsis thaliana (thale cress): MAPKKK18, MAPKKK17
* Oryza sativa japonica (Japanese rice): 4339496

References
* Matsuoka D et al. An abscisic acid inducible Arabidopsis MAPKKK, MAPKKK18 regulates leaf senescence via its kinase activity. Plant Mol Biol 87:565-75 (2015) PMID:25680457
